MNXR178420: RXN0-312.c

Reaction: ARCB-MONOMER (MNXM491569) + phosphate (MNXM9) = PHOSPHO-ARCB717 (MNXM680509) + H2O (WATER)
Not balanced or not checked.
Compounds:
- ARCB-MONOMER (MNXM491569; seedM:cpd28691)
- phosphate (MNXM9; chebi:43474), HO4P, charge -2, SMILES [H]OP(=O)([O-])[O-]
- PHOSPHO-ARCB717 (MNXM680509; seedM:cpd29486)
- H2O (WATER; mnx:WATER), H2O, charge 0, SMILES [H]O[H]
EC numbers: 3.1.3.-

The same reaction in each source database:
- ModelSEED rxn28650 (RXN0-312.c): H2O + PHOSPHO-ARCB717 = Phosphate + ARCB-MONOMER
